Organism: Thermosipho africanus (strain TCF52B)

Sub-pathway: GMP from XMP (L-Gln route)
Step 1 of 1: GMP synthase [glutamine-hydrolyzing], gene guaA (THA_1090), UniProt B7IHI2, EC 6.3.5.2
  XMP + L-glutamine + ATP + H2O = GMP + L-glutamate + AMP + diphosphate + 2 H(+) [RHEA:11680]
  Evidence for the pathway: by sequence model

Pathway: GMP biosynthesis (purine metabolism) in Thermosipho africanus (strain TCF52B).
